One subsystem of iIT341, a genome-scale metabolic model of Helicobacter pylori 26695: 11 reactions and 15 genes.

- D-Fructose 1,6-bisphosphate ⇌ Dihydroxyacetone phosphate + Glyceraldehyde 3-phosphate in the cytosol. Fructose-bisphosphate aldolase (EC 4.1.2.13), encoded by HP0176.
- Dihydroxyacetone phosphate ⇌ Glyceraldehyde 3-phosphate in the cytosol. Triose-phosphate isomerase (EC 5.3.1.1), encoded by tpiA.
- Glyceraldehyde 3-phosphate + NAD+ + Phosphate ⇌ 3-Phospho-D-glyceroyl phosphate + H+ + NADH in the cytosol. Glyceraldehyde-3-phosphate dehydrogenase (EC 1.2.1.12, 1.2.1.59), encoded by HP0921 or HP1346.
- 3-Phospho-D-glycerate + ATP ⇌ 3-Phospho-D-glyceroyl phosphate + ADP in the cytosol. Phosphoglycerate kinase (EC 2.7.2.3), encoded by pgk.
- D-Fructose 1,6-bisphosphate + H2O → D-Fructose 6-phosphate + Phosphate in the cytosol. Fructose-bisphosphatase (EC 3.1.3.11), encoded by HP1385.
- D-Glucose 6-phosphate ⇌ D-Fructose 6-phosphate in the cytosol. Glucose-6-phosphate isomerase (EC 5.3.1.9), encoded by pgi.
- D-Glycerate 2-phosphate ⇌ H2O + Phosphoenolpyruvate in the cytosol. Enolase (EC 4.2.1.11), encoded by eno.
- ATP + D-Glucose → ADP + D-Glucose 6-phosphate + H+ in the cytosol. Hexokinase (D-glucose:ATP) (EC 2.7.1.1, 2.7.1.2), encoded by glk.
- D-Glycerate 2-phosphate ⇌ 3-Phospho-D-glycerate in the cytosol. Phosphoglycerate mutase (EC 5.4.2.1, 5.4.2.11, 5.4.2.12), encoded by HP0974.
- CoA + FMN + H+ + Pyruvate → Acetyl-CoA + CO2 + Reduced FMN in the cytosol. PDH2, encoded by HP1108 and porD and porA and HP1111.
- ATP + H2O + Pyruvate → AMP + 2 H+ + Phosphoenolpyruvate + Phosphate in the cytosol. Phosphoenolpyruvate synthase (EC 2.7.9.2), encoded by HP0121.

Subsystem: Glycolysis